MNXR198318: reaction in the MetaNetX namespace

Reaction: UDP + 3,5-di-C-glucosyl-2,4,4',6-tetrahydroxydibenzoylmethane + 2 H(+) = UDP-alpha-D-glucose + 6C-glucosyl-2-hydroxynaringenin
Mass and charge balanced.
EC numbers: 2.4.1

The same reaction in each source database:
- MetaCyc RXN-18727: UDP-alpha-D-glucose + 3-C-glucosyl-2,4,4',6-tetrahydroxydibenzoylmethane => 3,5-di-C-glucosyl-2,4,4',6-tetrahydroxydibenzoylmethane + UDP + H+
